Pathway figure: The GA biosynthetic pathway in plants and F
Paper: Characterization of the Fungal Gibberellin Desaturase as a 2-Oxoglutarate-Dependent Dioxygenase and Its Utilization for Enhancing Plant Growth. Anjanabha Bhattacharya, et al. Plant Physiol. 2012 Oct;160(2):837-845. PMC3461559, F1
Automatic matches of the figure's words to Homo sapiens gene names (unchecked): DES

Caption: The GA biosynthetic pathway in plants and F. fujikuroi. The fungal pathway to GA3 is indicated by the thick gray arrow. DES catalyzes the conversion of GA4 to GA7.
